Pathway figure: Biosynthetic pathway of major phytocannabinoids
Paper: Receptors and Channels Possibly Mediating the Effects of Phytocannabinoids on Seizures and Epilepsy. Lara Senn, et al. Pharmaceuticals (Basel). 2020 Aug;13(8):174. PMC7463541, F1
